Protein: gefQ
Species: Dictyostelium discoideum
Database: Gene Ontology annotations (dictyBase)
Regulator gene: DDB_G0289665, Ras guanine nucleotide exchange factor Q

Targets (1):
- rasB (P32252), Ras GTPase: target of guanyl-nucleotide exchange factor activity, direct assay, during or as part of cellular response to cAMP, PMID 18504297
